[125I]LTT-SRIF-28
Type: peptide

Targets:
1. SST1 receptor [SSTR1] (agonist, full agonist; pKd 8.8; human; PMID 9784130)
2. SST1 receptor [SSTR1] (agonist, full agonist; pKd 10.0; human; PMID 9650799, 10598788)
3. SST2 receptor [Sstr2] (agonist, full agonist; pKd 9.0-9.3; rat; PMID 6114372, 6125148)
4. SST2 receptor [SSTR2] (agonist, full agonist; pKd 9.9-10.0; human; PMID 9784130, 9650799, 9652348)
5. SST3 receptor [SSTR3] (agonist, full agonist; pKd 9.4; human; PMID 9784130)
6. SST3 receptor [SSTR3] (agonist, full agonist; pKd 9.7-10.3; human; PMID 9650799, 10598788, 8097479)
7. SST4 receptor [SSTR4] (agonist, full agonist; pKd 8.4; human; PMID 9784130)
8. SST4 receptor [SSTR4] (agonist, full agonist; pIC50 9.6; human; PMID 9650799)
9. SST5 receptor [SSTR5] (agonist, full agonist; pKd 10.5; human; PMID 9650799, 10598788)
10. SST5 receptor [Sstr5] (agonist, full agonist; pKd 11.0; mouse; PMID 10818261)
11. SST5 receptor [SSTR5] (agonist, full agonist; pKd 9.2; human; PMID 9784130)